Automatic matches of the figure's words to Homo sapiens gene names (unchecked): TGFA, EGFR, IGF1, PTEN, SRC, NOX5, TLR4

Caption: Redox-sensitive steps in hypothetical redox signaling pathways. Accumulated research from multiple investigators provides evidence for complex spatial and temporal redox events that can be combined in hypothetical signaling pathways with multiple redox sensitive steps. Evidence is collected from experiments using different cell lines and under different conditions so that the combined reactions should not be considered validated reaction pathways, but rather, as evidence that redox signaling involves so many redox-sensitive sites that the regulation is likely to have evolved a functional design that is coordinated through a smaller number of control nodes. Sites sensitive to changes in thiol-disulfide redox state are indicated by an “-SH/-SS-” balance. A: in early proinflammatory signaling in endothelial cells, redox-dependent signaling includes 1) extracellular Cys/CySS redox potential (); 2) cell surface thiol sensor (); 3) kinase/phosphatase regulation (); 4) mitochondrial oxidant generation from mitochondrial electron transport (Mito ET) (Go and Jones, unpublished); 5) H2O2 (); 6) NF-κB activation involving IκB phosphorylation and degradation (); 7) NF-κB binding to DNA (); 8) translation (); 9) processing of proteins in the secretory pathway (, ); and 10) cytoskeletal/surface structure (, , ). B: in receptor-mediated signaling, redox-sensitive steps include 1) metalloprotease-sensitive growth factor release (); 2) metalloprotease-sensitive degradation of growth factor inhibitor (); 3) redox-dependent activation of receptors (, ); 4) H2O2-dependent Ca2+ influx and Nox-5 activation (); 5) active-site Cys residues required for phosphatase activity [PTP1B, SHP2, PTen; ()]; 6) Ras activity (); 7) Src activity (); 8) H2O2 metabolism; 9) lipoxygenase activity (); 10) LPS activation of cytoplasmic and mitochondrial H2O2 production through Toll-like receptor 4 [TLR4 (, )] (, , ).
Paper: Radical-free biology of oxidative stress. Dean P. Jones. Am J Physiol Cell Physiol. 2008 Oct;295(4):C849-C868. PMC2575825, F9
Pathway figure: Redox-sensitive steps in hypothetical redox signaling pathways
